Pathway figure: Proposed store-operated signaling mechanisms in end-feet of Müller glia
Paper: Store-Operated Calcium Entry in Müller Glia Is Controlled by Synergistic Activation of TRPC and Orai Channels. Tünde Molnár, et al. J Neurosci. 2016 Mar 16;36(11):3184-3198. PMC4792934, F10
Candidate Homo sapiens genes, from OCR of the figure and alias matching: NACA, STIM1, TRPC1

Caption: Schematic of proposed store-operated signaling mechanisms in end-feet of Müller glia. Partial or full depletion of the ER Ca2+ pool induced by activity-dependent lowering of [Ca2+]o, ryanodine receptor (RyR) opening and/or stimulation of the purinergic P2Y receptor-coupled pathway that includes phospholipase C (PLC) and InsP3R activation, induces conformational change in STIM1, triggering subsequent activation of plasma membrane TRPC1 and Orai channels. The resulting Ca2+ influx leads to the activation of phospholipase A2 (PLA2), cytochrome P450 (P450), and epoxyeicosatrienoic acid (EET)-sensitive TRPV4 channels, which form a functional complex with AQP4 water channels and Kir4.1 subunit-containing K+ channels. The stores are eventually calcium-replenished through SERCA pumps.
